ERBB signaling pathway
Transcriptome Analysis and Discovery of Genes Involved in Immune Pathways from Coelomocytes of Sea Cucumber (Apostichopus japonicus) after Vibrio splendidus Challenge. Qiong Gao, et al. Int J Mol Sci. 2015 Jul;16(7):16347-16377. PMC4519954, F11

ERBB signaling pathway. Red boxes represent up-regulated genes, and green boxes represent down-regulated genes.

Candidate Homo sapiens genes, from OCR of the figure and alias matching: EGF, CBL, AR, CRK, BTC, JUN, HBEGF, MYC, SHE, GRB2, NRG1, NRG2, MTOR, BAD, NRG3, NRG4
